# Cyp4f3  (Cytochrome P450 4F3, Q99N16), Mus musculus

Lipid metabolism enzyme curated in SwissLipids (SLP:000001724). Curated reactions: 2.

- 1 Leukotriene B4 + 1 O2 + 1 FMNH2 => 1 H+ + 1 19-hydroxy-leukotriene B4 + 1 H2O + 1 FMN [RHEA:53437]
- 1 FMNH2 + 1 Leukotriene B4 + 1 O2 => 1 FMN + 1 H2O + 1 H+ + 1 18-hydroxy-leukotriene B4 [RHEA:53441]